MNXR130679: xylan 1,4-beta-xylosidase

Reaction: 2,4-Dinitrophenyl-beta-D-xylopyranoside + H2O = 2,4-dinitrophenol + beta-D-xylose
Not balanced or not checked.
Compounds:
- 2,4-Dinitrophenyl-beta-D-xylopyranoside (MNXM165624; sabiorkM:26797)
- H2O (WATER; mnx:WATER), H2O, charge 0, SMILES [H]O[H]
- 2,4-dinitrophenol (MNXM34532; chebi:84561), C6H3N2O5, charge -1, SMILES O=[N+]([O-])C1=CC=C([O-])C([N+](=O)[O-])=C1
- beta-D-xylose (MNXM5071; chebi:28161), C5H10O5, charge 0, SMILES O[C@@H]1[C@@H](O)[C@H](O)OC[C@H]1O
EC numbers: 3.2.1.37 (xylan 1,4-beta-xylosidase)

The same reaction in each source database:
- SABIO-RK 11649: H2O + 2,4-Dinitrophenyl-beta-D-xylopyranoside = beta-D-Xylose + 2,4-Dinitrophenol
